Organism: Bacillus subtilis 168
Source: SubtiWiki

Genes in order:
1. yrkK 
2. yrkL (BSU_26470): unknown

Operon: yrkK  to yrkL operon
